L-lysine biosynthesis via DAP pathway in Chlamydia caviae (strain ATCC VR-813 / DSM 19441 / 03DC25 / GPIC) (Chlamydophila caviae)

Class: Amino-acid biosynthesis

Sub-pathway: (S)-tetrahydrodipicolinate from L-aspartate
Step 3 of 4: 4-hydroxy-tetrahydrodipicolinate synthase, gene dapA (CCA_00712), UniProt Q822H0, EC 4.3.3.7
  L-aspartate 4-semialdehyde + pyruvate = (2S,4S)-4-hydroxy-2,3,4,5-tetrahydrodipicolinate + H2O + H(+) [RHEA:34171]
  Location: Cytoplasm
  Evidence for the pathway: by sequence model
Step 4 of 4: 4-hydroxy-tetrahydrodipicolinate reductase, gene dapB (CCA_00715), UniProt Q822G7, EC 1.17.1.8
  (S)-2,3,4,5-tetrahydrodipicolinate + NAD(+) + H2O = (2S,4S)-4-hydroxy-2,3,4,5-tetrahydrodipicolinate + NADH + H(+) [RHEA:35323]
  (S)-2,3,4,5-tetrahydrodipicolinate + NADP(+) + H2O = (2S,4S)-4-hydroxy-2,3,4,5-tetrahydrodipicolinate + NADPH + H(+) [RHEA:35331]
  Location: Cytoplasm
  Evidence for the pathway: by sequence model

Sub-pathway: LL-2,6-diaminopimelate from (S)-tetrahydrodipicolinate (aminotransferase route)
Step 1 of 1: LL-diaminopimelate aminotransferase, gene dapL (CCA_00249), UniProt Q824A4, EC 2.6.1.83
  (2S,6S)-2,6-diaminopimelate + 2-oxoglutarate = (S)-2,3,4,5-tetrahydrodipicolinate + L-glutamate + H2O + H(+) [RHEA:23988]
  Cofactors: pyridoxal 5'-phosphate
  Function: Involved in the synthesis of meso-diaminopimelate (m-DAP or DL-DAP), required for both lysine and peptidoglycan biosynthesis. Catalyzes the direct conversion of tetrahydrodipicolinate to LL-diaminopimelate.
  Evidence for the pathway: by sequence model
